# Ribosome, cytoplasmic

Organism: Homo sapiens

## Subunits
40S ribosomal protein S30 (FAU, UniProt P62861)
60S ribosomal protein L10 (RPL10, UniProt P27635)
60S ribosomal protein L10a (RPL10A, UniProt P62906)
60S ribosomal protein L11 (RPL11, UniProt P62913). Binds to 5S ribosomal RNA (By similarity). Required for rRNA maturation and formation of the 60S ribosomal subunits. Promotes nucleolar location of PML (By similarity).
60S ribosomal protein L12 (RPL12, UniProt P30050). Binds directly to 26S ribosomal RNA.
60S ribosomal protein L13 (RPL13, UniProt P26373)
60S ribosomal protein L13a (RPL13A, UniProt P40429). Associated with ribosomes but is not required for canonical ribosome function and has extra-ribosomal functions. Component of the GAIT (gamma interferon-activated inhibitor of translation) complex which mediates interferon-gamma-induced transcript-selective translation inhibition in inflammation processes. Upon interferon-gamma activation and subsequent phosphorylation dissociates from the ribosome and assembles into the GAIT complex which binds to stem loop-containing GAIT elements in the 3'-UTR of diverse inflammatory mRNAs (such as ceruplasmin) and suppresses their translation. In the GAIT complex interacts with m7G cap-bound eIF4G at or near the eIF3-binding site and blocks the recruitment of the 43S ribosomal complex. Involved in methylation of rRNA.
60S ribosomal protein L14 (RPL14, UniProt P50914)
60S ribosomal protein L15 (RPL15, UniProt P61313)
60S ribosomal protein L17 (RPL17, UniProt P18621)
60S ribosomal protein L18 (RPL18, UniProt Q07020)
60S ribosomal protein L18a (RPL18A, UniProt Q02543)
60S ribosomal protein L19 (RPL19, UniProt P84098)
60S ribosomal protein L21 (RPL21, UniProt P46778)
60S ribosomal protein L22 (RPL22, UniProt P35268)
60S ribosomal protein L23 (RPL23, UniProt P62829)
60S ribosomal protein L23a (RPL23A, UniProt P62750). This protein binds to a specific region on the 26S rRNA.
60S ribosomal protein L24 (RPL24, UniProt P83731)
60S ribosomal protein L26 (RPL26, UniProt P61254)
60S ribosomal protein L27 (RPL27, UniProt P61353)
60S ribosomal protein L27a (RPL27A, UniProt P46776)
60S ribosomal protein L28 (RPL28, UniProt P46779)
60S ribosomal protein L29 (RPL29, UniProt P47914)
60S ribosomal protein L3 (RPL3, UniProt P39023). The L3 protein is a component of the large subunit of cytoplasmic ribosomes.
60S ribosomal protein L30 (RPL30, UniProt P62888)
60S ribosomal protein L31 (RPL31, UniProt P62899)
60S ribosomal protein L32 (RPL32, UniProt P62910)
60S ribosomal protein L34 (RPL34, UniProt P49207)
60S ribosomal protein L35 (RPL35, UniProt P42766)
60S ribosomal protein L35a (RPL35A, UniProt P18077). Required for the proliferation and viability of hematopoietic cells. Plays a role in 60S ribosomal subunit formation. The protein was found to bind to both initiator and elongator tRNAs and consequently was assigned to the P site or P and A site.
60S ribosomal protein L36 (RPL36, UniProt Q9Y3U8)
60S ribosomal protein L36a (RPL36A, UniProt P83881)
60S ribosomal protein L37 (RPL37, UniProt P61927). Binds to the 23S rRNA.
60S ribosomal protein L37a (RPL37A, UniProt P61513)
60S ribosomal protein L38 (RPL38, UniProt P63173)
60S ribosomal protein L39 (RPL39, UniProt P62891)
60S ribosomal protein L4 (RPL4, UniProt P36578)
60S ribosomal protein L41 (RPL41, UniProt P62945). Interacts with the beta subunit of protein kinase CKII and stimulates phosphorylation of DNA topoisomerase II alpha by CKII.
60S ribosomal protein L5 (RPL5, UniProt P46777). Required for rRNA maturation and formation of the 60S ribosomal subunits. This protein binds 5S RNA.
60S ribosomal protein L6 (RPL6, UniProt Q02878). Specifically binds to domain C of the Tax-responsive enhancer element in the long terminal repeat of HTLV-I.
60S ribosomal protein L7 (RPL7, UniProt P18124). Binds to G-rich structures in 28S rRNA and in mRNAs. Plays a regulatory role in the translation apparatus; inhibits cell-free translation of mRNAs.
60S ribosomal protein L7a (RPL7A, UniProt P62424)
60S ribosomal protein L8 (RPL8, UniProt P62917)
60S ribosomal protein L9 (RPL9, UniProt P32969)
60S acidic ribosomal protein P0 (RPLP0, UniProt P05388). Ribosomal protein P0 is the functional equivalent of E.coli protein L10.
60S acidic ribosomal protein P1 (RPLP1, UniProt P05386). Plays an important role in the elongation step of protein synthesis.
60S acidic ribosomal protein P2 (RPLP2, UniProt P05387). Plays an important role in the elongation step of protein synthesis.
40S ribosomal protein S10 (RPS10, UniProt P46783). Component of the 40S ribosomal subunit.
40S ribosomal protein S11 (RPS11, UniProt P62280)
40S ribosomal protein S12 (RPS12, UniProt P25398)
40S ribosomal protein S13 (RPS13, UniProt P62277)
40S ribosomal protein S14 (RPS14, UniProt P62263)
40S ribosomal protein S15 (RPS15, UniProt P62841)
40S ribosomal protein S15a (RPS15A, UniProt P62244)
40S ribosomal protein S16 (RPS16, UniProt P62249)
40S ribosomal protein S17 (RPS17, UniProt P08708)
40S ribosomal protein S18 (RPS18, UniProt P62269). Located at the top of the head of the 40S subunit, it contacts several helices of the 18S rRNA.
40S ribosomal protein S19 (RPS19, UniProt P39019). Required for pre-rRNA processing and maturation of 40S ribosomal subunits.
40S ribosomal protein S2 (RPS2, UniProt P15880)
40S ribosomal protein S20 (RPS20, UniProt P60866)
40S ribosomal protein S21 (RPS21, UniProt P63220)
40S ribosomal protein S23 (RPS23, UniProt P62266)
40S ribosomal protein S24 (RPS24, UniProt P62847). Required for processing of pre-rRNA and maturation of 40S ribosomal subunits.
40S ribosomal protein S25 (RPS25, UniProt P62851)
40S ribosomal protein S26 (RPS26, UniProt P62854)
40S ribosomal protein S27 (RPS27, UniProt P42677)
Ubiquitin-40S ribosomal protein S27a (RPS27A, UniProt P62979). Ubiquitin: Exists either covalently attached to another protein, or free (unanchored). When covalently bound, it is conjugated to target proteins via an isopeptide bond either as a monomer (monoubiquitin), a polymer linked via different Lys residues of the ubiquitin (polyubiquitin chains) or a linear polymer linked via the initiator Met of the ubiquitin (linear polyubiquitin chains). Polyubiquitin chains, when attached to a target protein, have different functions depending on the Lys residue of the ubiquitin that is linked: Lys-6-linked may be involved in DNA repair; Lys-11-linked is involved in ERAD (endoplasmic reticulum-associated degradation) and in cell-cycle regulation; Lys-29-linked is involved in lysosomal degradation; Lys-33-linked is involved in kinase modification; Lys-48-linked is involved in protein degradation via the proteasome; Lys-63-linked is involved in endocytosis, DNA-damage responses as well as in signaling processes leading to activation of the transcription factor NF-kappa-B. Linear polymer chains formed via attachment by the initiator Met lead to cell signaling. Ubiquitin is usually conjugated to Lys residues of target proteins, however, in rare cases, conjugation to Cys or Ser residues has been observed. When polyubiquitin is free (unanchored-polyubiquitin), it also has distinct roles, such as in activation of protein kinases, and in signaling.
40S ribosomal protein S28 (RPS28, UniProt P62857)
40S ribosomal protein S29 (RPS29, UniProt P62273)
40S ribosomal protein S3 (RPS3, UniProt P23396), EC 4.2.99.18. Involved in translation as a component of the 40S small ribosomal subunit (PubMed:8706699). Has endonuclease activity and plays a role in repair of damaged DNA (PubMed:7775413). Cleaves phosphodiester bonds of DNAs containing altered bases with broad specificity and cleaves supercoiled DNA more efficiently than relaxed DNA (PubMed:15707971). Displays high binding affinity for 7,8-dihydro-8-oxoguanine (8-oxoG), a common DNA lesion caused by reactive oxygen species (ROS) (PubMed:14706345). Has also been shown to bind with similar affinity to intact and damaged DNA (PubMed:18610840). Stimulates the N-glycosylase activity of the base excision protein OGG1 (PubMed:15518571). Enhances the uracil excision activity of UNG1 (PubMed:18973764). Also stimulates the cleavage of the phosphodiester backbone by APEX1 (PubMed:18973764). When located in the mitochondrion, reduces cellular ROS levels and mitochondrial DNA damage (PubMed:23911537). Has also been shown to negatively regulate DNA repair in cells exposed to hydrogen peroxide (PubMed:17049931). Plays a role in regulating transcription as part of the NF-kappa-B p65-p50 complex where it binds to the RELA/p65 subunit, enhances binding of the complex to DNA and promotes transcription of target genes (PubMed:18045535). Represses its own translation by binding to its cognate mRNA (PubMed:20217897). Binds to and protects TP53/p53 from MDM2-mediated ubiquitination (PubMed:19656744). Involved in spindle formation and chromosome movement during mitosis by regulating microtubule polymerization (PubMed:23131551). Involved in induction of apoptosis through its role in activation of CASP8 (PubMed:14988002). Induces neuronal apoptosis by interacting with the E2F1 transcription factor and acting synergistically with it to up-regulate pro-apoptotic proteins BCL2L11/BIM and HRK/Dp5 (PubMed:20605787). Interacts with TRADD following exposure to UV radiation and induces apoptosis by caspase-dependent JNK activation (PubMed:22510408).
40S ribosomal protein S3a (RPS3A, UniProt P61247). May play a role during erythropoiesis through regulation of transcription factor DDIT3.
40S ribosomal protein S4, X isoform (RPS4X, UniProt P62701)
40S ribosomal protein S5 (RPS5, UniProt P46782)
40S ribosomal protein S6 (RPS6, UniProt P62753). May play an important role in controlling cell growth and proliferation through the selective translation of particular classes of mRNA.
40S ribosomal protein S7 (RPS7, UniProt P62081). Required for rRNA maturation.
40S ribosomal protein S8 (RPS8, UniProt P62241)
40S ribosomal protein S9 (RPS9, UniProt P46781)
40S ribosomal protein SA (RPSA, UniProt P08865). Required for the assembly and/or stability of the 40S ribosomal subunit. Required for the processing of the 20S rRNA-precursor to mature 18S rRNA in a late step of the maturation of 40S ribosomal subunits. Also functions as a cell surface receptor for laminin. Plays a role in cell adhesion to the basement membrane and in the consequent activation of signaling transduction pathways. May play a role in cell fate determination and tissue morphogenesis. Acts as a PPP1R16B-dependent substrate of PPP1CA. Also acts as a receptor for several other ligands, including the pathogenic prion protein, viruses, and bacteria.
Ubiquitin-60S ribosomal protein L40 (UBA52, UniProt P62987). Ubiquitin: Exists either covalently attached to another protein, or free (unanchored). When covalently bound, it is conjugated to target proteins via an isopeptide bond either as a monomer (monoubiquitin), a polymer linked via different Lys residues of the ubiquitin (polyubiquitin chains) or a linear polymer linked via the initiator Met of the ubiquitin (linear polyubiquitin chains). Polyubiquitin chains, when attached to a target protein, have different functions depending on the Lys residue of the ubiquitin that is linked: Lys-6-linked may be involved in DNA repair; Lys-11-linked is involved in ERAD (endoplasmic reticulum-associated degradation) and in cell-cycle regulation; Lys-29-linked is involved in lysosomal degradation; Lys-33-linked is involved in kinase modification; Lys-48-linked is involved in protein degradation via the proteasome; Lys-63-linked is involved in endocytosis, DNA-damage responses as well as in signaling processes leading to activation of the transcription factor NF-kappa-B. Linear polymer chains formed via attachment by the initiator Met lead to cell signaling. Ubiquitin is usually conjugated to Lys residues of target proteins, however, in rare cases, conjugation to Cys or Ser residues has been observed. When polyubiquitin is free (unanchored-polyubiquitin), it also has distinct roles, such as in activation of protein kinases, and in signaling.